fibril associated collagen with interrupted triple helices
Organism: Homo sapiens
Source: Matrisome, functional category of intercellular communication
Parent category: ecm

Members (11):
, COL12A1, COL14A1, COL16A1, COL19A1, COL20A1, COL21A1, COL22A1, COL9A1, COL9A2, COL9A3